MNXR135799: RXN-9549.c

Reaction: hexadecanoate + ACP = O-(S-hexadecanoylpantetheine-4'-phosphoryl)-L-serine residue + H2O
Not balanced or not checked.
Compounds:
- hexadecanoate (MNXM108; chebi:7896), C16H31O2, charge -1, SMILES CCCCCCCCCCCCCCCC(=O)[O-]
- ACP (MNXM740696; seedM:cpd11493)
- O-(S-hexadecanoylpantetheine-4'-phosphoryl)-L-serine residue (MNXM728537; chebi:78483), C30H55N3O9PS*2, charge -1, SMILES [*]N[C@@H](COP(=O)([O-])OCC(C)(C)[C@@H](O)C(=O)NCCC(=O)NCCSC(=O)CCCCCCCCCCCCCCC)C([*])=O
- H2O (WATER; mnx:WATER), H2O, charge 0, SMILES [H]O[H]
EC numbers: 3.1.2.14 (oleoyl-[acyl-carrier-protein] hydrolase)

The same reaction in each source database:
- ModelSEED rxn08436 (RXN-9549.c; fatty-acyl-ACP hydrolase): H2O + Palmitoyl-ACP = Palmitate + ACP
- ModelSEED rxn34722 (RXN-9549.d; fatty-acyl-ACP hydrolase): H2O + Palmitoyl-ACP = Palmitate + ACP
